BAY 73-6691
organism not stated, Comparative Toxicogenomics Database, MeSH C507056

BAY 73-6691 results in decreased activity of protein:
- PDE9A (PMID 26648332)
